Equation: acetyl phosphate + [thioredoxin]-disulfide + NH4(+) + H2O = [thioredoxin]-dithiol + glycine + phosphate + H(+)
Left side:
- acetyl phosphate [acetyl phosphate(2−)]: CHEBI:22191; formula C2H3O5P, charge -2; SMILES CC(=O)OP(=O)([O-])[O-]
- [thioredoxin]-disulfide: GENERIC:10700; reactive part L-cystine residue (CHEBI:50058, position n/n+3)
- NH4(+) [ammonium]: CHEBI:28938; formula H4N, charge 1; SMILES [NH4+]
- H2O [water]: CHEBI:15377; formula H2O, charge 0; SMILES O
Right side:
- [thioredoxin]-dithiol: GENERIC:10698; reactive part L-cysteine residue (CHEBI:29950, position n); reactive part L-cysteine residue (CHEBI:29950, position n+3)
- glycine [glycine zwitterion]: CHEBI:57305; formula C2H5NO2, charge 0; SMILES [NH3+]CC(=O)[O-]
- phosphate [hydrogenphosphate]: CHEBI:43474; formula HO4P, charge -2; SMILES O=P([O-])([O-])O
- H(+) [hydron]: CHEBI:15378; formula H, charge 1; SMILES [H+]
Reaction SMILES (left to right): CC(=O)OP(=O)([O-])[O-].*N[C@@H](CSSC[C@H](N*)C(*)=O)C(*)=O.[H][N+]([H])([H])[H].[H]O[H]>>*N[C@@H](CS)C(*)=O.*N[C@@H](CS)C(*)=O.[NH3+]CC(=O)[O-].O=P([O-])([O-])O.[H+]
Status: approved, chemically balanced.

Enzymes curated in Swiss-Prot (22 proteins, 11 organisms):
- Acetoanaerobium sticklandii (strain ATCC 12662 / DSM 519 / JCM 1433 / CCUG 9281 / NCIMB 10654 / HF) (Clostridium sticklandii): grdA (P26971); grdE (Q9EV94)
- Alkaliphilus metalliredigens (strain QYMF): grdA (A6TU46; by sequence model)
- Carboxydothermus hydrogenoformans (strain ATCC BAA-161 / DSM 6008 / Z-2901): grdB (Q3A9J4); grdA (Q3A9J5)
- Clostridium botulinum (strain ATCC 19397 / Type A): grdA (A7FTE0; by sequence model)
- Clostridium botulinum (strain Langeland / NCTC 10281 / Type F): grdA (A7GCV1; by sequence model)
- Gottschalkia purinilytica (Clostridium purinilyticum): grdA (P26970); grdB (P55793)
- Peptoclostridium acidaminophilum (Eubacterium acidaminophilum): grdA2 (O32518); grdA1 (P50972); grdC (P54935); grdD (Q47878); grdE (Q9R4G7); grdB (Q9R4G8)
- Peptoclostridium litorale (Clostridium litorale): grdA (P52216); grdB (P52217)
- Photobacterium profundum (strain SS9): grdA2 (Q6LH19); grdA1 (Q6LH20)
- Symbiobacterium thermophilum (strain DSM 24528 / JCM 14929 / IAM 14863 / T): grdA (Q67KE6); grdB (Q67KE7)
- Treponema denticola (strain ATCC 35405 / DSM 14222 / CIP 103919 / JCM 8153 / KCTC 15104): grdA (Q73PQ2)

Literature: PMID:10091582

Enzyme classification: EC 1.21.4.2, glycine reductase
Gene Ontology function: GO:0030699 glycine reductase activity
Cross-references: MetaCyc RXN-7566; KEGG R07226
Rhea entry RHEA:12232.
